a holo PCP2 domain within [HctF NRPS] (cpd48760) in ModelSEED biochemistry

formula C14H26N3O8PR2S, charge 0; SMILES *[NH2+][C@@H](COP(=O)([O-])OCC(C)(C)[C@@H](O)C(=O)NCCC(=O)NCCS)C(*)=O

MetaCyc HctF-PCP2-Domain

Formed in:
- hectochlorin intermediate-[HctF NRPS] 2 <=> deacetyl-hectochlorin + a holo PCP2 domain within [HctF NRPS] (rxn57526)
Consumed in:
- ATP + L-Cysteine + a holo PCP2 domain within [HctF NRPS] <=> PPi + AMP + an L-cysteinyl-[PCP2 domain within HctF NRPS] (rxn58305)